Disease: NLRC4 inflammasomopathy
KEGG disease H01748
Category: Immune system disease

The NLRC4 inflammasomopathies comprise a growing autoinflammatory disease category that spans a broad clinical spectrum from cold urticaria to the autoinflammation with infantile enterocolitis (AIFEC). AIFEC is a rare autosomal dominant disease characterized by neonatal-onset enterocolitis, periodic fever, and fatal/near-fatal episodes of autoinflammation. It was shown that the disease is caused by gain-of-function mutations in NLRC4. NLRC4 protein is known to directly assemble inflammasomes that activate IL-1beta and IL-18.

## Genes
NLRC4 (NLR family CARD domain containing 4)

## Pathways
NOD-like receptor signaling pathway (hsa04621)

## Networks
NLR signaling (nt06521)

## Parent group
Inherited autoinflammatory disease

## Subgroups
Autoinflammation with infantile enterocolitis (AIFEC)

## Classification
Human diseases in ICD-11 classification > 04 Diseases of the immune system > Autoinflammatory disorders > 4A6Y  Other specified autoinflammatory disorders
Pathway-based classification of diseases > Immune system > nt06521  NLR signaling

## Cross-references
ICD-11: 4A6Y
OMIM: 616050

## References
Canna SW et al. An activating NLRC4 inflammasome mutation causes autoinflammation with recurrent macrophage activation syndrome. Nat Genet 46:1140-6 (2014) doi:10.1038/ng.3089
Romberg N et al. Mutation of NLRC4 causes a syndrome of enterocolitis and autoinflammation. Nat Genet 46:1135-9 (2014) doi:10.1038/ng.3066
Romberg N et al. NLRC4 inflammasomopathies. Curr Opin Allergy Clin Immunol 17:398-404 (2017) doi:10.1097/ACI.0000000000000396
